Complex: NLRP3 inflammasome
Organism: Homo sapiens
Complex Portal accession: CPX-4141
Also called: Cryopyrin inflammasome; CASP1-NALP3 inflammasome; CASP1-NLRP3 inflammasome; NALP3 inflammasome; NLRC3 inflammasome

A pro-inflammatory thiol protease complex that is activated by Gram-positive bacteria such as Staphylococcus aureus and Group B Streptococcus, viruses such as influenza virus, pore-forming toxins such as hemolysin and pneumolysin, as well as by endogenous ligands and crystalline substances such as ATP, silica, and alum. Primarily acts in monocytes and macrophages. NLRP3 activation is triggered by two sequential signals. The basal level of NLRP3 in macrophages is quite low. Before activation, NLRP3 needs to be “primed” by Toll-like receptor (TLR) agonists such as lipopolysaccharide (LPS). Activation of TLR signaling not only transcriptionally up-regulates NLRP3 expression, but also post-transcriptionally activates NLRP3 by phosphorylation and deubiquitination. The second step, defined as “activation,” can be induced by several potent stimuli such as pore-forming toxins, leading to the oligomerization of NLRP3 and the subsequent assembly of inflammasome. Activating platform for Caspase-1 (CPX-952) through proximity-induced self-cleavage in an ATP-dependent reaction. Activated Caspase-1 cleaves interleukins 1beta (IL1B, P01584) and IL18 (Q14116) releasing the mature cytokines which are involved in a variety of inflammatory processes and is also involved in pyroptosis of macrophages, a special case of cell death, associated with infection by intracellular pathogens where it cleaves GSDMD (P57764). Activation of NLRP3 inflammasome is also required for HMGB1 (P09429) secretion which stimulate inflammatory responses. It belongs to the family of Inflammasomes that includes NLRP1 inflammasome (CPX-4082), NLRC4 inflammasome (CPX-4144), AIM2 inflammasome (CPX-4142) and Pyrin inflammasome (CPX-4143). The expression of NLRP3 and PYCARD is up-regulated in adipocytes from obese patients. Elevation of NLRP3 inflammasome activity has been observed in myeloid cells of patients affected by type 2 diabetes. Moreover, animal models support a role of this complex in multiple sclerosis, Alzheimer's disease, Parkinson's disease, gout, Cryopyrin-associated periodic syndromes and atherosclerosis.

Properties: The NLRP3 inflammasome is a multimeric protein complex that typically comprises nucleator (NLRP3), adaptor (PYCARD/ASC), and effector (zymogen procaspase-1) subunits. NLRP3 oligomerizes via its NACHT domain and binds the pyrin domain (PYD) of the subunit PYCARD (ASC) with its PYD. This causes PYVARD (ASC) to convert to a prion-like form and generate long PYCARD (ASC) filaments (or specks) that are crucial to inflammasome activation. Pro-caspase-1 then interacts with PYCARD (ASC) through CARD-CARD interactions and forms its own prion-like filaments that branch off of the ASC filaments. The complex has a ring-like organization.

Gene Ontology: pyroptosis (GO:0070269); positive regulation of inflammatory response (GO:0050729); cysteine-type endopeptidase activity (GO:0004197); cytoplasm (GO:0005737); positive regulation of interleukin-1 beta production (GO:0032731); pattern recognition receptor signaling pathway (GO:0002221); endopeptidase activator activity (GO:0061133); NLRP3 inflammasome complex (GO:0072559); osmosensory signaling pathway (GO:0007231)

Components:
1. CASP1 (Caspase-1, UniProt P29466)
2. NLRP3 (NACHT, LRR and PYD domains-containing protein 3, UniProt Q96P20)
3. PYCARD (Apoptosis-associated speck-like protein containing a CARD, UniProt Q9ULZ3)

Disease: Obesity [EFO:0001073]: A status with body weight that is grossly above the acceptable or desirable weight, usually due to accumulation of excess fats in the body. The standards may vary with age, sex, genetic or cultural background. A body mass index (BMI) greater than 30.0 kg/m2 is considered obese, and a BMI greater than 40.0 kg/m2 is considered morbidly obese.; Type II diabetes mellitus [MONDO:0005148]: A type of diabetes mellitus that is characterized by insulin resistance or desensitization and increased blood glucose levels. This is a chronic disease that can develop gradually over the life of a patient and can be linked to both environmental factors and heredity.
EC: 3.4.22.36
PDB structures: 1ice, 1rwk, 1rwm, 1rwn, 1rwo, 1rwp, 1rwv, 1rww, 3d6h, 3j63, 6n1h, 1bmq, 2hby, 2hbz, 3d6f, 1ibc, 1sc1, 1sc3, 1sc4, 2h48, 2h4w, 2h4y, 2h51, 2h54, 2hbq, 2hbr, 3d6m, 1rwx, 3ns7, 2fqq, 6f6r, 6bz9, 5mtk, 3e4c, 5fna, 5mmv
EMDB maps: EMD-5830, EMD-8902
Evidence: biological system reconstruction evidence based on inference from background scientific knowledge used in manual assertion (ECO:0005547)
References: PMID 26611636, PMID 20007570, PMID 20303873, PMID 29196474, PMID 10567338, PMID 22981536, PMID 26121197, PMID 30288079, PMID 22258606, PMID 29255148, PMID 28263976